A KEGG ortholog group

Pathways
Viral protein interaction with cytokine and cytokine receptor (map04061)
Epstein-Barr virus infection (map05169)

Networks
Epstein-Barr virus (EBV) (nt06165)
EBV BARF1 to intrinsic apoptotic pathway (N00478)

Functional classification
KEGG Orthology (KO) > Brite Hierarchies > Viral protein families > Viral proteins
Viral proteins > dsDNA viruses > Epstein-Barr virus (Human herpesvirus 4)
Viral network perturbations [br03223.html] > Cytokine-cytokine receptor interaction

The ortholog described above: Lymphocryptovirus secreted protein BARF1
KEGG ortholog K22973
Symbol: BARF1

References
Wang Q et al. Anti-apoptotic role of BARF1 in gastric cancer cells. Cancer Lett 238:90-103 (2006) doi:10.1016/j.canlet.2005.06.023
